lipopolysaccharide, Escherichia coli O111 B4
organism not stated, Comparative Toxicogenomics Database, MeSH C440499

Lipopolysaccharide, Escherichia coli O111 B4 results in increased secretion of protein:
- TNF (PMID 7536360)

Interactions in context:
- 1-(4-bromophenylaminocarbonyl)-4,5-diphenyl-3-pyrazolidinone inhibits the reaction [CCK protein inhibits the reaction [lipopolysaccharide, Escherichia coli O111 B4 results in increased secretion of IGHG1 protein]] (PMID 21664492)
- CCK protein inhibits the reaction [lipopolysaccharide, Escherichia coli O111 B4 results in increased secretion of IGHG1 protein] (PMID 21664492)
- SOD2 protein inhibits the reaction [lipopolysaccharide, Escherichia coli O111 B4 results in increased secretion of HMGB1 protein] (PMID 21767162)
- [[IFNG protein co-treated with lipopolysaccharide, Escherichia coli O111 B4] results in increased expression of NOS2] which results in increased chemical synthesis of Nitric Oxide (PMID 16307444)
- SOD2 protein inhibits the reaction [lipopolysaccharide, Escherichia coli O111 B4 results in increased secretion of IL1B protein] (PMID 21767162)
- lipopolysaccharide, Escherichia coli O111 B4 promotes the reaction [Cadmium Chloride results in increased secretion of TNF protein] (PMID 7536360)
